A KEGG ortholog group

Pathways
  NF-kappa B signaling pathway (map04064)
  IgSF CAM signaling (map04517)

Functional classification
  KEGG Orthology (KO) > Brite Hierarchies > Protein families: genetic information processing > Membrane trafficking
  Membrane trafficking > Exocytosis > Others > Others
  Membrane trafficking > Endosome - Golgi transport > Rab GTPases and associated proteins > Rab associated proteins

The ortholog described above: ELKS/RAB6-interacting/CAST family member 1
KEGG ortholog K16072
Symbol: ERC1, CAST2, ELKS

Genes in model organisms
  Homo sapiens (human): ERC1
  Mus musculus (house mouse): Erc1
  Rattus norvegicus (rat): Erc1
  Danio rerio (zebrafish): erc1a, erc1b

References
  Wu ZH et al. ATM- and NEMO-dependent ELKS ubiquitination coordinates TAK1-mediated IKK activation in response to genotoxic stress. Mol Cell 40:75-86 (2010) doi:10.1016/j.molcel.2010.09.010
  Wu ZH et al. Molecular linkage between the kinase ATM and NF-kappaB signaling in response to genotoxic stimuli. Science 311:1141-6 (2006) doi:10.1126/science.1121513
  Deguchi-Tawarada M et al. CAST2: identification and characterization of a protein structurally related to the presynaptic cytomatrix protein CAST. Genes Cells 9:15-23 (2004) doi:10.1111/j.1356-9597.2004.00697.x
